solasodine and soladulcidine biosynthesis (MetaCyc pathway; reactions matched in BKMS-react)

-  (EC 1.14.11): 22,26-Dihydroxycholesterol + 2-Oxoglutarate + Oxygen <=> 16alpha,22,26-Trihydroxycholesterol + Succinate + CO2
   note: natural substrates
   ids: MetaCyc RXN18C3-236
- no enzyme assigned: soladulcidine + NADP+ = solasod-3-one + NADPH + H+
   note: natural substrates
   ids: MetaCyc RXN-20588
-  (EC 1.14.14): cholesterol + reduced [NADPH-hemoprotein reductase] + dioxygen = (22R)-hydroxycholesterol + oxidized [NADPH-hemoprotein reductase] + H2O
   note: natural substrates, generic, protein
   ids: MetaCyc RXN18C3-235
-  (EC 1.14.13): (22R)-hydroxycholesterol + dioxygen + reduced [NADPH-hemoprotein reductase] = 22,26-dihydroxycholesterol + H2O + oxidized [NADPH-hemoprotein reductase]
   note: natural substrates, generic, protein
   ids: MetaCyc RXN18C3-3
-  (EC 1.14.19): furostanol-26-alcohol + dioxygen + reduced [NADPH-hemoprotein reductase] = furostanol-26-aldehyde + H2O + oxidized [NADPH-hemoprotein reductase]
   note: natural substrates, generic, protein
   ids: MetaCyc RXN18C3-5
- no enzyme assigned: 16alpha,22,26-trihydroxycholesterol + oxidized electron carrier = furostanol-26-alcohol + reduced two electron carrier
   note: natural substrates, generic
   ids: MetaCyc RXN18C3-237
-  (EC 2.6.1): furostanol-26-aldehyde + aminated amino group donor = 26-amino-furostanol + deaminated amino group donor
   note: natural substrates, generic
   ids: MetaCyc RXN18C3-6
- no enzyme assigned: solasod-3-one + NADP+ = solasod-4-en-3-one + NADPH + H+
   note: natural substrates
   ids: MetaCyc RXN-20587
- no enzyme assigned: 26-amino-furostanol = solasodine + H2O
   note: natural substrates
   ids: MetaCyc RXN18C3-7
- no enzyme assigned: solasodine + NADP+ = solasod-4-en-3-one + NADPH + H+
   note: natural substrates
   ids: MetaCyc RXN-20586
Gene names in square brackets are Swiss-Prot proteins with that EC number.